BNA3 (SGD:S000003596)
Organism: Saccharomyces cerevisiae S288C
Type: Gene Ontology causal activity model

Annotated activities:
- BNA3 has L-2-aminoadipate:2-oxoglutarate transaminase activity [PMID 19342587]
- BNA3 has L-kynurenine:2-oxoglutarate transaminase activity [PMID 18205391]
- BNA3 acts in kynurenic acid biosynthetic process [PMID 18205391]
Other statements:
- BNA3 (located in cytoplasm) [PMID 17034789]
- BNA3 (located in mitochondrion) [PMID 16823961]